Assays for the identification of G protein signalling pathways using the constitutive activity of an orphan GPCR
Identifying ligands at orphan GPCRs: current status using structure‐based approaches. Tony Ngo, et al. Br J Pharmacol. 2016 Oct;173(20):2934-2951. PMC5341249, F2

Assays for the identification of G protein signalling pathways using the constitutive activity of an orphan GPCR. (A) Yeast GPCR signalling pathway. The yeast pheromone receptor, Ste2, couples to the endogenous yeast heterotrimeric G proteins (Gα = Gpa1) to drive Gβγ‐mediated (MAPK) pathway activation and Ste12‐mediated transcription via the pheromone‐response element (PRE). MEK: MAPK kinase; MEKK: MEK kinase. (B) Modified yeast G protein signalling assay: chimeric versions of Gpa1 bearing the final five amino acids of each of the human Gα proteins have been introduced into yeast strains lacking each of the yeast GPCR, Ste2, the regulator of G protein signalling, Sst2, and the cell cycle arrest protein, Far1. Upon transformation with the orphan GPCR of interest, constitutive coupling to a specific G protein chimera drives the MAPK module to stimulate transcription of HIS3 (facilitates selection and expansion in HIS3‐deficient media) and the lacZ reporter via FUS1. (C) Mammalian reporter assays for transcription factors downstream of each of the major G protein families. Constitutive coupling via Gαs leads to stimulation of AC and generation of cAMP, which stimulates transcription of luciferase that lies downstream of a cAMP response element (CRE). Likewise, Gαi activity is reported via the serum response element (SRE) upon Gβγ signalling to ERK1/2 MAPK; Gαq via nuclear factor of activated T‐cells (NFAT) and Gα12 via serum response factor (SRF) response element.

Possible Homo sapiens genes, matched automatically to the figure's text: FAR1, RHOA, SRF
